Molecular Mechanisms Driving IL-10- Producing B Cells Functions: STAT3 and c-MAF as Underestimated Central Key Regulators?
Molecular Mechanisms Driving IL-10- Producing B Cells Functions: STAT3 and c-MAF as Underestimated Central Key Regulators?. Magalie Michée-Cospolite, et al. Front Immunol. 2022;13:818814. PMC8961445, F2

Implication of the metabolic pathways in the regulation of the Il10 gene in Bregs. Phosphorylated STAT3 could induce metabolic pathways such as the Hypoxia sensing by the transcription of Hif-1α. The Hif1α protein binds on the HRE sites located on the Il10 gene to induce its transcription and its production by Bregs. In parallel, another metabolic driver implicated in the multi-step transformation of acetyl-CoA to cholesterol, the geranylgeranyl transferase I (GGTi) catalyses the conversion of geranylgeranyl-PP (GGPP) to drive the isoprenylation process. This mechanism controls the Ras-dependent downstream signal of the PI3K-Akt pathway, leading to the restriction of the inhibitory GSK3 activity and thus activation of the Il10 transcription. The GGP-dependent pathway via the regulation of the PI3K downstream signaling regulated the Prdm1 gene translation and the Blimp-1 translation directly promoting Il10 production. TLR, toll-like receptor; BCR, B-cell receptor; Myd88, Myeloid differentiation primary response protein; Syk, Spleen associated tyrosine kinase; STAT3, Signal transducer and activator of transcription 3; Blimp-1, B lymphocyte-induced maturation protein 1; PI3K, Phosphoinositide 3 Kinase; Erk, Extracellular signal-regulated kinase; GSK3, glycogen synthase kinase; Akt, Protein kinase B; Ras, Rat sarcoma virus protein; FPP, Farnesyl pyrophosphate; GGPP, Geranylgeranyl pyrophosphate; GGTase, geranylgeranyl transferase; HIF1a, hypoxia inducible factor 1 subunit alpha; NFκB, Nuclear factor kappa B; p50, p50 protein; p65, p65 protein; HRE, hypoxia response element.

Text mining of the figure suggests these Homo sapiens genes: TLR4, BCR, STAT3, HIF1A, SYK, TLR9, MYD88
